Causal activity model. Organism: Mus musculus.

1. activity of Spaca9 [direct assay: PMID 27914912]
   occurs in: sperm flagellum [PMID 27914912]; sperm [PMID 27914912]
2. activity of Mlf1 [direct assay: PMID 27914912]
   occurs in: ciliary base [PMID 27914912]
3. activity of Fank1 [direct assay: PMID 27914912]
   occurs in: ciliary base [PMID 27914912]
4. activity of 1700012B09Rik [direct assay: PMID 27914912]
   occurs in: ciliary base [PMID 27914912]
5. activity of Spaca9 [direct assay: PMID 27914912]
   occurs in: ciliary base [PMID 27914912]
6. activity of Cfap144 [direct assay: PMID 27914912]
   occurs in: ciliary base [PMID 27914912]
7. activity of Saxo2 [direct assay: PMID 27914912]
   occurs in: nucleus [PMID 27914912]
8. activity of Lrrc23 [direct assay: PMID 27914912]
   occurs in: cytosol [PMID 27914912]
9. activity of Scg5 [direct assay: PMID 27914912]
   occurs in: nucleus [PMID 27914912]
10. activity of Drc1 [direct assay: PMID 27914912]
   occurs in: cytosol [PMID 27914912]
11. activity of Iqcg [direct assay: PMID 27914912]
   occurs in: cytosol [PMID 27914912]

Gene products: 1700012B09Rik, Cfap144, Drc1, Fank1, Iqcg, Lrrc23, Mlf1, Saxo2, Scg5, Spaca9

Model: Identification of FOXJ1 effectors during ciliogenesis in the foetal respiratory epithelium and embryonic left-right organiser of the mouse - PMID:27914912 - KRC
J:240319